Organism: Homo sapiens

Regulation collected from pathway and interaction resources:
- ATM (Serine-protein kinase ATM) acts on [this gene product] [SPIKE; PMID 17525332]
- AR (Androgen receptor) regulates transcription of [this gene product] [HTRIdb; PMID 20610535]
- FOXP3 (Forkhead box protein P3) regulates transcription of [this gene product] [HTRIdb; PMID 20554955]
- Binding partners, no direction known: TMEM30A [HINT, IntAct; PMID 25947375, 31571211]

Intercellular roles and location: intracellular, plasma membrane, receptor, transmembrane

Target: ATP10A
Identifier: O60312
Protein name: Phospholipid-transporting ATPase VA